Data on one enzyme class from the literature (BRENDA)
Substrates and products in Thermoplasma acidophilum: ATP + H2O -> ADP + phosphate (the protein binds single-stranded DNA, has DNA-dependent ATPase activity and ATP-dependent 3'->5' helicase activity) [Haugland 2009]
Metals and ions in Thermoplasma acidophilum: Mg2+ (binding to ATP and to DNA is required for helicase activity) [Haugland 2009]
Activators (+) in Thermoplasma acidophilum: the enzyme is more active in Tris and Bicine buffers than Hepes and phosphate buffers [Haugland 2009]
pH optimum in Thermoplasma acidophilum: 7.5 (assay at) [Haugland 2009]
Temperature optimum in Thermoplasma acidophilum: 60 °C [Haugland 2009]
Temperature range in Thermoplasma acidophilum: 53-70 °C (53°C: about 45% of maximal activity, 70°C: about % of maximal activity) [Haugland 2009]

Enzyme: EC 5.6.2.B2: Ta0799.
Protein in Thermoplasma acidophilum: Ta0799 (Q9HK10) [Haugland 2009]
Names used in Thermoplasma acidophilum: minichromosome maintenance protein [Haugland 2009]; Ta0799 [Haugland 2009]

References:
[Haugland 2009] Haugland, G.; Rollor, C.; Birkeland, N.; Kelman, Z. Biochemical characterization of the minichromosome maintenance protein from the archaeon Thermoplasma acidophilum (2009), Extremophiles, 13, 81-88 .